# D-2-hydroxyglutarate dehydrogenase
KEGG ortholog K18204
Symbol: D2HGDH
EC: 1.1.99.39

Diseases:
D-2-hydroxyglutaric aciduria (H01225)

Functional classification:
KEGG Orthology (KO) > Not Included in Pathway or Brite > Unclassified: metabolism > Enzymes with EC numbers
Enzymes > 1. Oxidoreductases > 1.1  Acting on the CH-OH group of donors > 1.1.99  With unknown physiological acceptors > 1.1.99.39  D-2-hydroxyglutarate dehydrogenase

Genes in model organisms:
Homo sapiens (human): D2HGDH
Mus musculus (house mouse): D2hgdh
Drosophila melanogaster (fruit fly): D2hgdh
Caenorhabditis elegans (nematode): dhgd-1
Arabidopsis thaliana (thale cress): D2HGDH
Rattus norvegicus (rat): D2hgdh
Danio rerio (zebrafish): d2hgdh
Oryza sativa japonica (Japanese rice): D2HGDH

References:
Engqvist M et al. Two D-2-hydroxy-acid dehydrogenases in Arabidopsis thaliana with catalytic capacities to participate in the last reactions of the methylglyoxal and beta-oxidation pathways. J Biol Chem 284:25026-37 (2009) doi:10.1074/jbc.M109.021253
